Membrane-derived-oligosaccharide D-glucose (cpd12575) in ModelSEED biochemistry

Synonyms: derived-oligosaccharide D-glucose

KEGG C04566

Consumed in:
- Phosphatidylglycerol + Membrane-derived-oligosaccharide D-glucose <=> 1,2-Diacyl-sn-glycerol + Membrane-derived-oligosaccharide 6-(glycerophospho)-D-glucose (rxn06715, EC 2.7.8.20)
- Phosphatidylglycerol + Membrane-derived-oligosaccharide D-glucose <=> Membrane-derived-oligosaccharide 6-(glycerophospho)-D-glucose + 1,2-Diacyl-sn-glycerol (rxn39468)